One subsystem of iEcSMS35_1347, a genome-scale metabolic model of Escherichia coli SMS-3-5: 2 reactions and 6 genes.

- Periplasmic lipid A binding protein + 1' Phosphoethanolamin lipidIVa -> 1' Phosphoethanolamin lipidIVa in the periplasm. Phosphoethanolamine lipid IVa transport via vector periplasm to extracellular, encoded by (lptB and EcSMS35_4742 and EcSMS35_4743) or (lptB and EcSMS35_4742 and EcSMS35_4743 and EcSMS35_3495).
- 1' Phosphoethanolamin lipidIVa [periplasm] -> Periplasmic lipid A binding protein [periplasm] + 1' Phosphoethanolamin lipidIVa [extracellular space]. Phosphoethanolamine lipid IVa transport via vector periplasm to extracellular, encoded by imp and EcSMS35_0661.

Subsystem: Lipopolysaccharide Biosynthesis Recycling